Ubiquitin-conjugating enzyme E2 J2 (gene UBE2J2, UniProt Q2TA03, BMDBP00979)

Organism: Bos taurus
Type: enzyme
EC: 2.3.2.23
General function: Involved in ATP binding
Specific function: Catalyzes the covalent attachment of ubiquitin to other proteins. Seems to function in the selective degradation of misfolded membrane proteins from the endoplasmic reticulum (ERAD).

Pathways
Protein modification; Protein ubiquitination

Associated metabolites
L-Lysine